Pathway figure: Engineered Biosynthesis of Fungal 4-Quinolone Natural Products
Paper: Engineered Biosynthesis of Fungal 4-Quinolone Natural Products. Mengting Liu, et al. Org Lett. ;22(16):6637-6641. PMC8110742, F2

Caption: Biosynthesis of quinolactacin A 1. (A) The qlt BGC identified from P. citrinum DSM1997. Abbreviations: C0, truncated condensation; C, condensation; A, adenylation; T, thiolation; R*, Dieckmann cyclization; N-MT, N-methyltransferase; IDO, indoleamine-2,3-dioxygenase; FMO, flavin-dependent monooxygenase. (B) Proposed biosynthetic pathway of 1. GmdS is an amidase from the heterologous host A. nidulans A1145. (C) LCMS analysis of in vitro biocatalytic synthesis of 1 using purified enzymes in the presence of SAM, FMN, ATP, MgCl2, and l-isoleucine. The authentic standard of 1 was purified from P. citrinum.
